CCDC172 (Homo sapiens): relations recorded in Comparative Toxicogenomics Database

CCDC172 is affected by 2-palmitoylglycerol [PMID 37199045]; benzo[a]pyrene [PMID 27901495]; cadmium atom [PMID 31738976]; trichostatin A [PMID 24935251]; valproic acid [PMID 24383497, 24935251, 25979313].